ECM25 (SGD:S000003737)
Organism: Saccharomyces cerevisiae S288C
Type: Gene Ontology causal activity model

Other statements:
- ECM25 (located in cytoplasm) [high throughput direct assay: PMID 14562095]